Relations of Homo sapiens CCZ1 in Comparative Toxicogenomics Database, through Pathway Commons

CCZ1 is affected by benzo[a]pyrene [PMID 27901495]; caffeine [PMID 35688186]; cocaine [PMID 12629581]; doxorubicin [PMID 29803840]; gold molecular entity [PMID 34973136]; ivermectin [PMID 32959892].